cg0500 regulon
Corynebacterium glutamicum ATCC 13032, CoryneRegNet 7

Activated targets (5):
- cg0501: site tatgcaagagatggata and tatgcatttgtactata, experimental + predicted, PMID 19376919, 24674055
Operon starting at cg0502
  - cg0502: experimental, PMID 19376919, 24674055
  - aroD (cg0503): experimental, PMID 19376919, 24674055
  - aroE (cg0504): experimental, PMID 19376919, 24674055
- cg0500: predicted
